CTSW (Homo sapiens): relations recorded in Comparative Toxicogenomics Database

CTSW is affected by 17beta-estradiol [PMID 17404688]; Delta(9)-tetrahydrocannabinol [PMID 32103029]; Resveratrol [PMID 23557933]; all-trans-retinoic acid [PMID 33167477]; aristolochic acid A [PMID 33212167]; atrazine [PMID 22378314]; diuron [PMID 35967413]; nickel atom [PMID 25583101]; perfluorononanoic acid [PMID 25812627]; perfluorooctane-1-sulfonic acid [PMID 25812627]; perfluorooctanoic acid [PMID 25812627]; progesterone [PMID 17404688]; valproic acid [PMID 29154799].